Pathway figure: Glycolytic pathway and metabolic compartments in bloodstream form T
Paper: Methylglyoxal metabolism in trypanosomes and leishmania. Susan Wyllie, et al. Semin Cell Dev Biol. 2011 May;22(3):271-277. PMC3107426, F1

Caption: Glycolytic pathway and metabolic compartments in bloodstream form T. brucei. The shaded inset shows the route to methylglyoxal from dihydroxyacetone phosphate (DHAP) and glyceraldehyde 3-phosphate (GA-3P) via an enediol intermediate. Each mol of NADH generated in step 7 is reoxidised via the glycerophosphate shuttle (steps 6, 13 and 14) where glycerophosphate exits the glycosome in exchange for dihydroxyacetone phosphate. The location of enzymes in the glycosome and mitochondrion are bounded by single or double lines, respectively. Enzyme reaction steps are: 1, hexokinase; 2, glucose 6-phosphate isomerase; 3, phosphofructokinase; 4, aldolase; 5, triose phosphate isomerase; 6, glycerol 3-phosphate dehydrogenase (NAD+); 7, glyceraldehyde 3-phosphate dehydrogenase; 8, phosphoglycerate kinase; 9, phosphoglycerate mutase; 10, enolase; 11, pyruvate kinase; 12, glycerol kinase; 13, glycerol 3-phosphate dehydrogenase (FAD); 14; ubiquinol oxidase (trypanosome alternative oxidase). Other abbreviations: UQ9 and UQ9H2 are ubiquinone and ubiquinol, respectively.
